Equation: an S-(2-hydroxyacyl)glutathione + H2O = a 2-hydroxy carboxylate + glutathione + H(+)
Left side:
- an S-(2-hydroxyacyl)glutathione [S-(2-hydroxyacyl)glutathione(1−)]: CHEBI:71261; formula C12H17N3O8SR, charge -1; SMILES *C(O)C(=O)SC[C@H](NC(=O)CC[C@H]([NH3+])C(=O)[O-])C(=O)NCC(=O)[O-]
- H2O [water]: CHEBI:15377; formula H2O, charge 0; SMILES O
Right side:
- a 2-hydroxy carboxylate [2-hydroxy carboxylate]: CHEBI:58896; formula C2H2O3R, charge -1; SMILES [1*]C(O)C(=O)[O-]
- glutathione [glutathionate(1−)]: CHEBI:57925; formula C10H16N3O6S, charge -1; SMILES [NH3+][C@@H](CCC(=O)N[C@@H](CS)C(=O)NCC(=O)[O-])C(=O)[O-]
- H(+) [hydron]: CHEBI:15378; formula H, charge 1; SMILES [H+]
Reaction SMILES (left to right): *C(O)C(=O)SC[C@H](NC(=O)CC[C@H]([NH3+])C(=O)[O-])C(=O)NCC(=O)[O-].[H]O[H]>>[1*]C(O)C(=O)[O-].[NH3+][C@@H](CCC(=O)N[C@@H](CS)C(=O)NCC(=O)[O-])C(=O)[O-].[H+]
Status: approved, chemically balanced.
Specific form of: an S-acylglutathione + H2O = a carboxylate + glutathione + H(+) (RHEA:22708)
General form of 1 reaction(s):
- (R)-S-lactoylglutathione + H2O = (R)-lactate + glutathione + H(+) (RHEA:25245)

Enzymes curated in Swiss-Prot (287 proteins, 279 organisms):
- Arabidopsis thaliana (Mouse-ear cress): GLX2-1 (O24495); GLX2-2 (O24496; experimental; PMID:11085979, PMID:19834746); GLX2-4 (Q8LDW8); At2g31350 (Q9SID3; experimental; PMID:16227621)
- Escherichia coli (strain K12): gloB (P0AC84; experimental; PMID:17196158, PMID:25670698); gloC (P75849; experimental; PMID:25670698)
- Homo sapiens (Human): HAGH (Q16775; physiological direction left-to-right; experimental; PMID:8550579)
- Rattus norvegicus (Rat): Hagh (O35952; physiological direction left-to-right; experimental; PMID:8719777)
- Saccharomyces cerevisiae (strain ATCC 204508 / S288c) (Baker's yeast): GLO2 (Q05584; experimental; PMID:10600466); GLO4 (Q12320; experimental; PMID:10600466)
- Acaryochloris marina (strain MBIC 11017): gloB (B0BZI8; by sequence model)
- Acidiphilium cryptum (strain JF-5): gloB (A5FZE9; by sequence model)
- Actinobacillus pleuropneumoniae serotype 3 (strain JL03): gloB (B0BTR9; by sequence model)
- Actinobacillus pleuropneumoniae serotype 5b (strain L20): gloB (A3MZD3; by sequence model)
- Actinobacillus pleuropneumoniae serotype 7 (strain AP76): gloB (B3H0S9; by sequence model)
- Actinobacillus succinogenes (strain ATCC 55618 / DSM 22257 / CCUG 43843 / 130Z): gloB (A6VNK4; by sequence model)
- Aeromonas hydrophila subsp. hydrophila (strain ATCC 7966 / DSM 30187 / BCRC 13018 / CCUG 14551 / JCM 1027 / KCTC 2358 / NCIMB 9240 / NCTC 8049): gloB (A0KIK2; by sequence model)
- Aeromonas salmonicida (strain A449): gloB (A4SPI6; by sequence model)
- Agrobacterium fabrum (strain C58 / ATCC 33970) (Agrobacterium tumefaciens (strain C58)): gloB (Q8U9W1; by sequence model)
- Albidiferax ferrireducens (strain ATCC BAA-621 / DSM 15236 / T118) (Rhodoferax ferrireducens): gloB (Q21YF8; by sequence model)
- Aliivibrio fischeri (strain ATCC 700601 / ES114) (Vibrio fischeri): gloB (Q5E3G3; by sequence model)
- Aliivibrio fischeri (strain MJ11) (Vibrio fischeri): gloB (B5F9V3; by sequence model)
- Aliivibrio salmonicida (strain LFI1238) (Vibrio salmonicida (strain LFI1238)): gloB (B6EJV4; by sequence model)
- Alkalilimnicola ehrlichii (strain ATCC BAA-1101 / DSM 17681 / MLHE-1): gloB (Q0A751; by sequence model)
- Anaeromyxobacter dehalogenans (strain 2CP-C): gloB (Q2IJC6; by sequence model)
- Bartonella henselae (strain ATCC 49882 / DSM 28221 / CCUG 30454 / Houston 1) (Rochalimaea henselae): gloB (Q6G1L3; by sequence model)
- Bartonella quintana (strain Toulouse) (Rochalimaea quintana): gloB (Q6FYC3; by sequence model)
- Bartonella tribocorum (strain DSM 28219 / CCUG 45778 / CIP 105476 / IBS 506): gloB (A9IZW8; by sequence model)
- Baumannia cicadellinicola subsp. Homalodisca coagulata: gloB (Q1LT01; by sequence model)
- Bdellovibrio bacteriovorus (strain ATCC 15356 / DSM 50701 / NCIMB 9529 / HD100): gloB (Q6ML19; by sequence model)
- Blochmanniella floridana: gloB (Q7VQB7; by sequence model)
- Blochmanniella pennsylvanica (strain BPEN): gloB (Q493H8; by sequence model)
- Bos taurus (Bovine): HAGH (Q3B7M2; physiological direction left-to-right; by similarity)
- Bradyrhizobium diazoefficiens (strain JCM 10833 / BCRC 13528 / IAM 13628 / NBRC 14792 / USDA 110): gloB (Q89XT5; by sequence model)
- Bradyrhizobium sp. (strain BTAi1 / ATCC BAA-1182): gloB (A5ETG1; by sequence model)
- Bradyrhizobium sp. (strain ORS 278): gloB (A4YKS8; by sequence model)
- Brucella abortus (strain 2308): gloB (Q2YLU8; by sequence model)
- Brucella abortus (strain S19): gloB (B2S889; by sequence model)
- Brucella abortus biovar 1 (strain 9-941): gloB (Q57AW2; by sequence model)
- Brucella anthropi (strain ATCC 49188 / DSM 6882 / CCUG 24695 / JCM 21032 / LMG 3331 / NBRC 15819 / NCTC 12168 / Alc 37) (Ochrobactrum anthropi): gloB (A6WXE0; by sequence model)
- Brucella canis (strain ATCC 23365 / NCTC 10854 / RM-666): gloB (A9M8S2; by sequence model)
- Brucella melitensis biotype 1 (strain ATCC 23456 / CCUG 17765 / NCTC 10094 / 16M): gloB (Q8YJF4; by sequence model)
- Brucella melitensis biotype 2 (strain ATCC 23457): gloB (C0RFI1; by sequence model)
- Brucella ovis (strain ATCC 25840 / 63/290 / NCTC 10512): gloB (A5VSR1; by sequence model)
- Brucella suis (strain ATCC 23445 / NCTC 10510): gloB (B0CIU0; by sequence model)
- Brucella suis biovar 1 (strain 1330): gloB (Q8FYE7; by sequence model)
- Buchnera aphidicola subsp. Acyrthosiphon pisum (strain APS) (Acyrthosiphon pisum symbiotic bacterium): gloB (P57336; by sequence model)
- Buchnera aphidicola subsp. Baizongia pistaciae (strain Bp): gloB (Q89AN4; by sequence model)
- Buchnera aphidicola subsp. Schizaphis graminum (strain Sg): gloB (Q08889; by sequence model)
- Callithrix jacchus (White-tufted-ear marmoset) (Simia Jacchus): HAGH (Q28333; physiological direction left-to-right; by similarity)
- Cereibacter sphaeroides (strain ATCC 17023 / DSM 158 / JCM 6121 / CCUG 31486 / LMG 2827 / NBRC 12203 / NCIMB 8253 / ATH 2.4.1.) (Rhodobacter sphaeroides): gloB (Q3J436; by sequence model)
- Cereibacter sphaeroides (strain ATCC 17025 / ATH 2.4.3) (Rhodobacter sphaeroides): gloB (A4WUN2; by sequence model)
- Cereibacter sphaeroides (strain ATCC 17029 / ATH 2.4.9) (Rhodobacter sphaeroides): gloB (A3PIB4; by sequence model)
- Chelativorans sp. (strain BNC1): gloB (Q11DS3; by sequence model)
- Chromohalobacter israelensis (strain ATCC BAA-138 / DSM 3043 / CIP 106854 / NCIMB 13768 / 1H11) (Chromohalobacter salexigens): gloB (Q1QW62; by sequence model)
- Citrobacter koseri (strain ATCC BAA-895 / CDC 4225-83 / SGSC4696): gloB (A8AKR2; by sequence model)
- Crocosphaera subtropica (strain ATCC 51142 / BH68) (Cyanothece sp. (strain ATCC 51142)): gloB (B1WUT9; by sequence model)
- Cronobacter sakazakii (strain ATCC BAA-894) (Enterobacter sakazakii): gloB (A7MI37; by sequence model)
- Cupriavidus metallidurans (strain ATCC 43123 / DSM 2839 / NBRC 102507 / CH34) (Ralstonia metallidurans): gloB (Q1LL91; by sequence model)
- Cupriavidus pinatubonensis (strain JMP 134 / LMG 1197) (Cupriavidus necator (strain JMP 134)): gloB (Q46Z82; by sequence model)
- Cupriavidus taiwanensis (strain DSM 17343 / BCRC 17206 / CCUG 44338 / CIP 107171 / LMG 19424 / R1) (Ralstonia taiwanensis (strain LMG 19424)): gloB (B3R1Y0; by sequence model)
- Cyanothece sp. (strain PCC 7425 / ATCC 29141): gloB (B8HMJ9; by sequence model)
- Danio rerio (Zebrafish) (Brachydanio rerio): hagh (Q6P963; physiological direction left-to-right; by similarity)
- Dechloromonas aromatica (strain RCB): gloB (Q47FN7; by sequence model)
- Dictyostelium discoideum (Social amoeba): hagh (Q54MR1)
- Ectopseudomonas mendocina (strain ymp) (Pseudomonas mendocina): gloB (A4XU09; by sequence model)
- Edwardsiella ictaluri (strain 93-146): gloB (C5BEP2; by sequence model)
- Encephalitozoon cuniculi (strain GB-M1) (Microsporidian parasite): ECU02_0580 (Q8SSH0)
- Enterobacter sp. (strain 638): gloB (A4W6V2; by sequence model)
- Erwinia tasmaniensis (strain DSM 17950 / CFBP 7177 / CIP 109463 / NCPPB 4357 / Et1/99): gloB (B2VHJ7; by sequence model)
- Erythrobacter litoralis (strain HTCC2594): gloB (Q2N9P7; by sequence model)
- Escherichia coli (strain 55989 / EAEC): gloB (B7LHB8; by sequence model)
- Escherichia coli (strain ATCC 8739 / DSM 1576 / NBRC 3972 / NCIMB 8545 / WDCM 00012 / Crooks): gloB (B1IPU6; by sequence model)
- Escherichia coli (strain K12 / DH10B): gloB (B1XD76; by sequence model)
- Escherichia coli (strain K12 / MC4100 / BW2952): gloB (C4ZRU9; by sequence model)
- Escherichia coli (strain SE11): gloB (B6HZS5; by sequence model)
- Escherichia coli (strain SMS-3-5 / SECEC): gloB (B1LHM1; by sequence model)
- Escherichia coli (strain UTI89 / UPEC): gloB (Q1RFX9; by sequence model)
- Escherichia coli O127:H6 (strain E2348/69 / EPEC): gloB (B7UJA8; by sequence model)
- Escherichia coli O139:H28 (strain E24377A / ETEC): gloB (A7ZHU8; by sequence model)
- Escherichia coli O157:H7: gloB (P0AC85; by sequence model)
- Escherichia coli O157:H7 (strain EC4115 / EHEC): gloB (B5Z0I6; by sequence model)
- Escherichia coli O17:K52:H18 (strain UMN026 / ExPEC): gloB (B7N874; by sequence model)
- Escherichia coli O1:K1 / APEC: gloB (A1A7Q3; by sequence model)
- Escherichia coli O45:K1 (strain S88 / ExPEC): gloB (B7MBI8; by sequence model)
- Escherichia coli O6:H1 (strain CFT073 / ATCC 700928 / UPEC): gloB (Q8FKY7; by sequence model)
- Escherichia coli O6:K15:H31 (strain 536 / UPEC): gloB (Q0TLC5; by sequence model)
- Escherichia coli O7:K1 (strain IAI39 / ExPEC): gloB (B7NKW6; by sequence model)
- Escherichia coli O8 (strain IAI1): gloB (B7M211; by sequence model)
- Escherichia coli O81 (strain ED1a): gloB (B7MQ21; by sequence model)
- Escherichia coli O9:H4 (strain HS): gloB (A7ZWF4; by sequence model)
- Escherichia fergusonii (strain ATCC 35469 / DSM 13698 / CCUG 18766 / IAM 14443 / JCM 21226 / LMG 7866 / NBRC 102419 / NCTC 12128 / CDC 0568-73): gloB (B7LW87; by sequence model)
- Francisella philomiragia subsp. philomiragia (strain ATCC 25017 / CCUG 19701 / FSC 153 / O#319-036): gloB (B0TXY0; by sequence model)
- Francisella tularensis subsp. holarctica (strain FTNF002-00 / FTA): gloB (A7NB16; by sequence model)
- Francisella tularensis subsp. holarctica (strain LVS): gloB (Q2A4E2; by sequence model)
- Francisella tularensis subsp. holarctica (strain OSU18): gloB (Q0BMS2; by sequence model)
- Francisella tularensis subsp. mediasiatica (strain FSC147): gloB (B2SFR3; by sequence model)
- Francisella tularensis subsp. novicida (strain ATCC 15482 / CCUG 33449 / U112): gloB (A0Q7M7; by sequence model)
- Francisella tularensis subsp. tularensis (strain FSC 198): gloB (Q14GJ6; by sequence model)
- Francisella tularensis subsp. tularensis (strain SCHU S4 / Schu 4): gloB (Q5NF43; by sequence model)
- Francisella tularensis subsp. tularensis (strain WY96-3418): gloB (A4IWV0; by sequence model)
- Gallus gallus (Chicken): HAGH (Q5ZI23; physiological direction left-to-right; by similarity)
- Glaesserella parasuis serovar 5 (strain SH0165) (Haemophilus parasuis): gloB (B8F6A3; by sequence model)
- Gloeobacter violaceus (strain ATCC 29082 / PCC 7421): gloB (Q7NG34; by sequence model)
- Gloeothece citriformis (strain PCC 7424) (Cyanothece sp. (strain PCC 7424)): gloB (B7KEB4; by sequence model)
- Haemophilus ducreyi (strain 35000HP / ATCC 700724): gloB (Q7VM19; by sequence model)
- Haemophilus influenzae (strain 86-028NP): gloB (Q4QJZ3; by sequence model)
- Haemophilus influenzae (strain ATCC 51907 / DSM 11121 / KW20 / Rd): gloB (P71374; by sequence model); gloC (Q57544; by similarity)
- Haemophilus influenzae (strain PittGG): gloB (A5UF43; by sequence model)
- Hahella chejuensis (strain KCTC 2396): gloB (Q2SJ47; by sequence model)
- Halorhodospira halophila (strain DSM 244 / SL1) (Ectothiorhodospira halophila (strain DSM 244 / SL1)): gloB (A1WXD9; by sequence model)
- Hamiltonella defensa subsp. Acyrthosiphon pisum (strain 5AT): gloB (C4K7Z9; by sequence model)
- Herminiimonas arsenicoxydans: gloB (A4G7G5; by sequence model)
- Histophilus somni (strain 129Pt) (Haemophilus somnus): gloB (Q0I3Q7; by sequence model)
- Histophilus somni (strain 2336) (Haemophilus somnus): gloB (B0UU01; by sequence model)
- Hydrogenovibrio crunogenus (strain DSM 25203 / XCL-2) (Thiomicrospira crunogena): gloB (Q31H51; by sequence model)
- Hyphomonas neptunium (strain ATCC 15444): gloB (Q0BWR4; by sequence model)
- Idiomarina loihiensis (strain ATCC BAA-735 / DSM 15497 / L2-TR): gloB (Q5QZL0; by sequence model)
- Jannaschia sp. (strain CCS1): gloB (Q28TK3; by sequence model)
- Klebsiella pneumoniae subsp. pneumoniae (strain ATCC 700721 / MGH 78578): gloB (A6T510; by sequence model)
- Klebsiella variicola (strain 342) (Klebsiella pneumoniae): gloB (B5Y1G4; by sequence model)
- Legionella pneumophila (strain Corby): gloB (A5IBE7; by sequence model)
- Legionella pneumophila (strain Lens): gloB (Q5WX41; by sequence model)
- Legionella pneumophila (strain Paris): gloB (Q5X5R2; by sequence model)
- Legionella pneumophila subsp. pneumophila (strain Philadelphia 1 / ATCC 33152 / DSM 7513): gloB (Q5ZVZ3; by sequence model)
- Leptospira borgpetersenii serovar Hardjo-bovis (strain JB197): gloB (Q04RQ6; by sequence model)
- Leptospira borgpetersenii serovar Hardjo-bovis (strain L550): gloB (Q051W5; by sequence model)
- Macaca fascicularis (Crab-eating macaque) (Cynomolgus monkey): HAGH (Q4R6C1; physiological direction left-to-right; by similarity)
- Mannheimia succiniciproducens (strain KCTC 0769BP / MBEL55E): gloB (Q65U07; by sequence model)
- Maricaulis maris (strain MCS10) (Caulobacter maris): gloB (Q0AM20; by sequence model)
- Marinobacter nauticus (strain ATCC 700491 / DSM 11845 / VT8) (Marinobacter aquaeolei): gloB (A1U0V1; by sequence model)
- Marinomonas sp. (strain MWYL1): gloB (A6VVZ9; by sequence model)
- Mesorhizobium japonicum (strain LMG 29417 / CECT 9101 / MAFF 303099) (Mesorhizobium loti (strain MAFF 303099)): gloB (Q98G02; by sequence model)
- Methylobacillus flagellatus (strain ATCC 51484 / DSM 6875 / VKM B-1610 / KT): gloB (Q1H188; by sequence model)
- Methylobacterium nodulans (strain LMG 21967 / CNCM I-2342 / ORS 2060): gloB (B8ICA2; by sequence model)
- Methylobacterium sp. (strain 4-46): gloB (B0UBD0; by sequence model)
- Methylococcus capsulatus (strain ATCC 33009 / NCIMB 11132 / Bath): gloB (Q60BX0; by sequence model)
- Microcystis aeruginosa (strain NIES-843 / IAM M-2473): gloB (B0JW10; by sequence model)
- Mus musculus (Mouse): Hagh (Q99KB8; physiological direction left-to-right; by similarity)
- Neisseria gonorrhoeae (strain ATCC 700825 / FA 1090): gloB (Q5F7J0; by sequence model)
- Neisseria gonorrhoeae (strain NCCP11945): gloB (B4RJC7; by sequence model)
- Neisseria meningitidis serogroup A / serotype 4A (strain DSM 15465 / Z2491): gloB (A1IPQ8; by sequence model)
- Neisseria meningitidis serogroup B (strain ATCC BAA-335 / MC58): gloB (Q9JXK4; by sequence model)
- Neisseria meningitidis serogroup C (strain 053442): gloB (A9M0M3; by sequence model)
- Neisseria meningitidis serogroup C / serotype 2a (strain ATCC 700532 / DSM 15464 / FAM18): gloB (A1KW76; by sequence model)
- Nitrobacter hamburgensis (strain DSM 10229 / NCIMB 13809 / X14): gloB (Q1QQZ1; by sequence model)
- Nitrobacter winogradskyi (strain ATCC 25391 / DSM 10237 / CIP 104748 / NCIMB 11846 / Nb-255): gloB (Q3SVQ1; by sequence model)
- Nitrosococcus oceani (strain ATCC 19707 / BCRC 17464 / JCM 30415 / NCIMB 11848 / C-107): gloB (Q3JAC4; by sequence model)
- Nitrosomonas europaea (strain ATCC 19718 / CIP 103999 / KCTC 2705 / NBRC 14298): gloB (Q82XW0; by sequence model)
- Nitrosomonas eutropha (strain DSM 101675 / C91 / Nm57): gloB (Q0AE32; by sequence model)
- Nostoc punctiforme (strain ATCC 29133 / PCC 73102): gloB (B2IVH7; by sequence model)
- Nostoc sp. (strain PCC 7120 / SAG 25.82 / UTEX 2576): gloB (Q8YZ99; by sequence model)
- Parasynechococcus marenigrum (strain WH8102): gloB (Q7U5Z8; by sequence model)
- Pasteurella multocida (strain Pm70): gloB (Q9CMW8; by sequence model)
- Pectobacterium atrosepticum (strain SCRI 1043 / ATCC BAA-672) (Erwinia carotovora subsp. atroseptica): gloB (Q6D1V5; by sequence model)
- Pectobacterium carotovorum subsp. carotovorum (strain PC1): gloB (C6DC67; by sequence model)
- Pelagibacter ubique (strain HTCC1062): gloB (Q4FP49; by sequence model)
- Photobacterium profundum (strain SS9): gloB (Q6LN63; by sequence model)
- Photorhabdus laumondii subsp. laumondii (strain DSM 15139 / CIP 105565 / TT01) (Photorhabdus luminescens subsp. laumondii): gloB (Q7N809; by sequence model)
- Picosynechococcus sp. (strain ATCC 27264 / PCC 7002 / PR-6) (Agmenellum quadruplicatum): gloB (B1XQ70; by sequence model)
- Polaromonas sp. (strain JS666 / ATCC BAA-500): gloB (Q12BV7; by sequence model)
- Prochlorococcus marinus (strain AS9601): gloB (A2BQ40; by sequence model)
- Prochlorococcus marinus (strain MIT 9211): gloB (A9BEI3; by sequence model)
- Prochlorococcus marinus (strain MIT 9301): gloB (A3PBT3; by sequence model)
- Prochlorococcus marinus (strain MIT 9303): gloB (A2C7W3; by sequence model)
- Prochlorococcus marinus (strain MIT 9312): gloB (Q31BX5; by sequence model)
- Prochlorococcus marinus (strain MIT 9313): gloB (Q7V6G8; by sequence model)
- Prochlorococcus marinus (strain NATL1A): gloB (A2C116; by sequence model)
- Prochlorococcus marinus (strain NATL2A): gloB (Q46GM1; by sequence model)
- Prochlorococcus marinus (strain SARG / CCMP1375 / SS120): gloB (Q7VD23; by sequence model)
- Pseudoalteromonas translucida (strain TAC 125): gloB (Q3IIR9; by sequence model)
- Pseudogemmobacter blasticus (Rhodobacter blasticus) (Fuscovulum blasticum): gloB (P05446; by sequence model)
- Pseudomonas aeruginosa (strain ATCC 15692 / DSM 22644 / CIP 104116 / JCM 14847 / LMG 12228 / 1C / PRS 101 / PAO1): gloB (Q9I2T1; by sequence model)
- Pseudomonas aeruginosa (strain LESB58): gloB (B7VB64; by sequence model)
- Pseudomonas entomophila (strain DSM 28517 / CCUG 61470 / CECT 7985 / L48): gloB (Q1I7T2; by sequence model)
- Pseudomonas fluorescens (strain ATCC BAA-477 / NRRL B-23932 / Pf-5): gloB (Q4KBH9; by sequence model)
- Pseudomonas fluorescens (strain Pf0-1): gloB (Q3KE79; by sequence model)
- Pseudomonas fluorescens (strain SBW25): gloB (C3K9Q0; by sequence model)
- Pseudomonas paraeruginosa (strain DSM 24068 / PA7) (Pseudomonas aeruginosa (strain PA7)): gloB (A6V707; by sequence model)
- Pseudomonas putida (strain ATCC 47054 / DSM 6125 / CFBP 8728 / NCIMB 11950 / KT2440): gloB (Q88FF3; by sequence model)
- Pseudomonas putida (strain ATCC 700007 / DSM 6899 / JCM 31910 / BCRC 17059 / LMG 24140 / F1): gloB (A5W167; by sequence model)
- Pseudomonas putida (strain GB-1): gloB (B0KN02; by sequence model)
- Pseudomonas putida (strain W619): gloB (B1JBN3; by sequence model)
- Pseudomonas savastanoi pv. phaseolicola (strain 1448A / Race 6) (Pseudomonas syringae pv. phaseolicola (strain 1448A / Race 6)): gloB (Q48KX8; by sequence model)
- Pseudomonas syringae pv. syringae (strain B728a): gloB (Q4ZVL3; by sequence model)
- Pseudomonas syringae pv. tomato (strain ATCC BAA-871 / DC3000): gloB (Q87YS8; by sequence model)
- Psychromonas ingrahamii (strain DSM 17664 / CCUG 51855 / 37): gloB (A1SS88; by sequence model)
- Rhizobium etli (strain ATCC 51251 / DSM 11541 / JCM 21823 / NBRC 15573 / CFN 42): gloB (Q2K3M6; by sequence model)
- Rhizobium johnstonii (strain DSM 114642 / LMG 32736 / 3841) (Rhizobium leguminosarum bv. viciae): gloB (Q1MB56; by sequence model)
- Rhizobium meliloti (strain 1021) (Ensifer meliloti) (Sinorhizobium meliloti): gloB (Q92MF8; by sequence model)
- Rhodobacter capsulatus (Rhodopseudomonas capsulata): gloB (P96981; by sequence model)
- Rhodopseudomonas palustris (strain ATCC BAA-98 / CGA009): gloB (Q6NC62; by sequence model)
- Rhodopseudomonas palustris (strain BisA53): gloB (Q07VA9; by sequence model)
- Rhodopseudomonas palustris (strain BisB18): gloB (Q21C03; by sequence model)
- Rhodopseudomonas palustris (strain BisB5): gloB (Q13F06; by sequence model)
- Rhodopseudomonas palustris (strain HaA2): gloB (Q2J429; by sequence model)
- Rhodospirillum rubrum (strain ATCC 11170 / ATH 1.1.1 / DSM 467 / LMG 4362 / NCIMB 8255 / S1): gloB (Q2RP80; by sequence model)
- Rippkaea orientalis (strain PCC 8801 / RF-1) (Cyanothece sp. (strain PCC 8801)): gloB (B7K3R6; by sequence model)
- Roseobacter denitrificans (strain ATCC 33942 / OCh 114) (Erythrobacter sp. (strain OCh 114)) (Roseobacter denitrificans): gloB (Q162S3; by sequence model)
- Ruegeria pomeroyi (strain ATCC 700808 / DSM 15171 / DSS-3) (Silicibacter pomeroyi): gloB (Q5LNN5; by sequence model)
- Saccharophagus degradans (strain 2-40 / ATCC 43961 / DSM 17024): gloB (Q21J46; by sequence model)
- Salmonella agona (strain SL483): gloB (B5F8X0; by sequence model)
- Salmonella arizonae (strain ATCC BAA-731 / CDC346-86 / RSK2980): gloB (A9MPF3; by sequence model)
- Salmonella choleraesuis (strain SC-B67): gloB (Q57SZ8; by sequence model)
- Salmonella dublin (strain CT_02021853): gloB (B5FJ56; by sequence model)
- Salmonella enteritidis PT4 (strain P125109): gloB (B5R447; by sequence model)
- Salmonella gallinarum (strain 287/91 / NCTC 13346): gloB (B5R5L1; by sequence model)
- Salmonella heidelberg (strain SL476): gloB (B4TK83; by sequence model)
- Salmonella newport (strain SL254): gloB (B4SV37; by sequence model)
- Salmonella paratyphi A (strain AKU_12601): gloB (B5BDW7; by sequence model)
- Salmonella paratyphi A (strain ATCC 9150 / SARB42): gloB (Q5PFD6; by sequence model)
- Salmonella paratyphi B (strain ATCC BAA-1250 / SPB7): gloB (A9MZ21; by sequence model)
- Salmonella paratyphi C (strain RKS4594): gloB (C0Q6N0; by sequence model)
- Salmonella schwarzengrund (strain CVM19633): gloB (B4TYG8; by sequence model)
- Salmonella typhi: gloB (Q8Z983; by sequence model)
- Salmonella typhimurium (strain LT2 / SGSC1412 / ATCC 700720): gloB (Q8ZRM2)
- Schistosoma mansoni (Blood fluke): (Q26547)
- Schizosaccharomyces pombe (strain 972 / ATCC 24843) (Fission yeast): SPCC13B11.03c (O94250; by similarity); glo2 (Q9UT36; by similarity)
- Serratia proteamaculans (strain 568): gloB (A8GA75; by sequence model)
- Shewanella amazonensis (strain ATCC BAA-1098 / SB2B): gloB (A1S6T3; by sequence model)
- Shewanella baltica (strain OS155 / ATCC BAA-1091): gloB (A3D437; by sequence model)
- Shewanella baltica (strain OS185): gloB (A6WMW5; by sequence model)
- Shewanella baltica (strain OS195): gloB (A9L0E9; by sequence model)
- Shewanella baltica (strain OS223): gloB (B8E5A2; by sequence model)
- Shewanella denitrificans (strain OS217 / ATCC BAA-1090 / DSM 15013): gloB (Q12MM2; by sequence model)
- Shewanella halifaxensis (strain HAW-EB4): gloB (B0TRL8; by sequence model)
- Shewanella loihica (strain ATCC BAA-1088 / PV-4): gloB (A3QET2; by sequence model)
- Shewanella oneidensis (strain ATCC 700550 / JCM 31522 / CIP 106686 / LMG 19005 / NCIMB 14063 / MR-1): gloB (Q8EE27; by sequence model)
- Shewanella pealeana (strain ATCC 700345 / ANG-SQ1): gloB (A8H589; by sequence model)
- Shewanella putrefaciens (strain CN-32 / ATCC BAA-453): gloB (A4Y6B8; by sequence model)
- Shewanella sp. (strain ANA-3): gloB (A0KXS9; by sequence model)
- Shewanella sp. (strain W3-18-1): gloB (A1RK78; by sequence model)
- Shigella boydii serotype 18 (strain CDC 3083-94 / BS512): gloB (B2U350; by sequence model)
- Shigella boydii serotype 4 (strain Sb227): gloB (Q325T4; by sequence model)
- Shigella dysenteriae serotype 1 (strain Sd197): gloB (Q32JQ1; by sequence model)
- Shigella flexneri: gloB (Q83MC1; by sequence model)
- Shigella flexneri serotype 5b (strain 8401): gloB (Q0T802; by sequence model)
- Shigella sonnei (strain Ss046): gloB (Q3Z5F1; by sequence model)
- Sodalis glossinidius (strain morsitans): gloB (Q2NVG1; by sequence model)
- Stenotrophomonas maltophilia (strain K279a): gloB (B2FR57; by sequence model)
- Stenotrophomonas maltophilia (strain R551-3): gloB (B4SLN7; by sequence model)
- Synechococcus elongatus (strain ATCC 33912 / PCC 7942 / FACHB-805) (Anacystis nidulans R2): gloB (Q31ND6; by sequence model)
- Synechococcus sp. (strain ATCC 27144 / PCC 6301 / SAUG 1402/1) (Anacystis nidulans): gloB (Q5N5S6; by sequence model)
- Synechococcus sp. (strain CC9311): gloB (Q0I8S8; by sequence model)
- Synechococcus sp. (strain CC9605): gloB (Q3AL08; by sequence model)
- Synechococcus sp. (strain CC9902): gloB (Q3AYI2; by sequence model)
- Synechococcus sp. (strain JA-2-3B'a(2-13)) (Cyanobacteria bacterium Yellowstone B-Prime): gloB (Q2JPX4; by sequence model)
- Synechococcus sp. (strain JA-3-3Ab) (Cyanobacteria bacterium Yellowstone A-Prime): gloB (Q2JVC3; by sequence model)
- Synechococcus sp. (strain WH7803): gloB (A5GJK5; by sequence model)
- Synechocystis sp. (strain ATCC 27184 / PCC 6803 / Kazusa): gloB (P72933; by sequence model)
- Thermosynechococcus vestitus (strain NIES-2133 / IAM M-273 / BP-1): gloB (Q8DIF1; by sequence model)
- Thiobacillus denitrificans (strain ATCC 25259 / T1): gloB (Q3SIB0; by sequence model)
- Tolumonas auensis (strain DSM 9187 / NBRC 110442 / TA 4): gloB (C4LC58; by sequence model)
- Trichodesmium erythraeum (strain IMS101): gloB (Q10Y41; by sequence model)
- Trichormus variabilis (strain ATCC 29413 / PCC 7937) (Anabaena variabilis): gloB (Q3MGD2; by sequence model)
- Vibrio atlanticus (strain LGP32) (Vibrio splendidus (strain Mel32)): gloB (B7VIP5; by sequence model)
- Vibrio campbellii (strain ATCC BAA-1116): gloB (A7MY07; by sequence model)
- Vibrio cholerae serotype O1 (strain ATCC 39315 / El Tor Inaba N16961): gloB (Q9KPX6; by sequence model)
- Vibrio cholerae serotype O1 (strain ATCC 39541 / Classical Ogawa 395 / O395): gloB (A5F635; by sequence model)
- Vibrio cholerae serotype O1 (strain M66-2): gloB (C3LPP0; by sequence model)
- Vibrio parahaemolyticus serotype O3:K6 (strain RIMD 2210633): gloB (Q87MG0; by sequence model)
- Vibrio vulnificus (strain CMCP6): gloB (Q8DBD8; by sequence model)
- Vibrio vulnificus (strain YJ016): gloB2 (Q7MII4; by sequence model); gloB1 (Q7MQ55; by sequence model)
- Wigglesworthia glossinidia brevipalpis: gloB (Q8D3D4; by sequence model)
- Xanthomonas campestris pv. campestris (strain 8004): gloB (Q4URM1; by sequence model)
- Xanthomonas campestris pv. campestris (strain ATCC 33913 / DSM 3586 / NCPPB 528 / LMG 568 / P 25): gloB (Q8PBY0; by sequence model)
- Xanthomonas campestris pv. campestris (strain B100): gloB (B0RTE9; by sequence model)
- Xanthomonas citri pv. citri (strain 306): gloB (Q8PNI0; by sequence model)
- Xanthomonas euvesicatoria pv. vesicatoria (strain 85-10) (Xanthomonas campestris pv. vesicatoria): gloB (Q3BWP5; by sequence model)
- Xanthomonas oryzae pv. oryzae (strain MAFF 311018): gloB (Q2P6Y4; by sequence model)
- Xenopus tropicalis (Western clawed frog) (Silurana tropicalis): hagh (B4F6K2; physiological direction left-to-right; by similarity)
- Xylella fastidiosa (strain 9a5c): gloB (Q9PBI4; by sequence model)
- Xylella fastidiosa (strain M12): gloB (B0U365; by sequence model)
- Xylella fastidiosa (strain M23): gloB (B2I5S5; by sequence model)
- Xylella fastidiosa (strain Temecula1 / ATCC 700964): gloB (Q87C74; by sequence model)
- Yersinia enterocolitica serotype O:8 / biotype 1B (strain NCTC 13174 / 8081): gloB (A1JKA9; by sequence model)
- Yersinia pestis: gloB (Q0WHW5; by sequence model)
- Yersinia pestis (strain Pestoides F): gloB (A4TL56; by sequence model)
- Yersinia pestis bv. Antiqua (strain Antiqua): gloB (Q1CAJ7; by sequence model)
- Yersinia pestis bv. Antiqua (strain Nepal516): gloB (Q1CFI4; by sequence model)
- Yersinia pseudotuberculosis serotype I (strain IP32953): gloB (Q667M5; by sequence model)
- Yersinia pseudotuberculosis serotype IB (strain PB1/+): gloB (B2KAD1; by sequence model)
- Yersinia pseudotuberculosis serotype O:1b (strain IP 31758): gloB (A7FFK5; by sequence model)
- Yersinia pseudotuberculosis serotype O:3 (strain YPIII): gloB (B1JR44; by sequence model)

Literature: PMID:25670698, PMID:16227621, PMID:17196158, PMID:19834746, PMID:11085979

Enzyme classification: EC 3.1.2.6, hydroxyacylglutathione hydrolase
Gene Ontology function: GO:0004416 hydroxyacylglutathione hydrolase activity
Cross-references: MetaCyc RXN-7919; KEGG R04090
Rhea entry RHEA:21864.
